Pathway figure: Multiple signal transduction pathways and transcriptional networks during cold acclimation in D
Paper: Insights from the Cold Transcriptome and Metabolome of Dendrobium officinale: Global Reprogramming of Metabolic and Gene Regulation Networks during Cold Acclimation. Zhi-Gang Wu, et al. Front Plant Sci. 2016;7:1653. PMC5099257, F6
Possible Homo sapiens genes, matched automatically to the figure's text: CBL, ICE1, RAB18

Caption: Model of multiple signal transduction pathways and transcriptional networks during cold acclimation in D. officinale. Red lines represent Ca2+-dependent signaling process and CBF-dependent regulatory pathway; green lines represent Ca2+-independent signaling process and ABA-dependent regulator pathway. Arrows represent positive regulation, whereas lines ending with a bar represent negative regulation. The three stars (∗∗∗) indicate unknown cis-elements. ABF, ABA-responsive element binding factor; ABO5, ABA overly- ensitive 5; ABRE, ABF recognition element; ASR1, ABA stress-ripening protein 1; CaM, calmodulin; CBL, calcineurin B-like Ca2+ sensors; CDPK, Ca2+-dependent protein kinase; COR27/47, cold regulated gene 27/47; CRT, C-repeat elements; DRE, dehydration-responsive elements; ERD4, dehydration-induced protein 4; FADs, fatty acid desaturases; GPCR, G-protein-coupled receptor; HSPs, heat shock proteins; LEAs, late embryogenesis abundant protein; LTPs, lipid-transfer proteins; MYBRS, MYB transcription factor recognition sequence; PEIs, pectinesterase inhibitors; PP2C, 2C-type protein phosphatase; PRPs, proline-rich proteins; PYL, pyrabactin resistance 1-like; RAB18, dehydrin family protein 18; RAS, rat sarcoma protein; RTKs, receptor-tyrosine kinases; SnRK2, SNF1-related protein kinase 2; P, phosphorylation; S, sumoylation; U, ubiquitination.
